One subsystem of OptFlux repository model iFF708, a genome-scale metabolic model of an organism that the file does not name: 11 reactions.

reaction | equation | compartment | EC | gene rule | PMID
Acyl carrier protein, mitochondrial | ubiquinone-9 + NADH -> ubiquinols + NAD(+) | mitochondria | - | - | -
3-oxoacyl-[acyl-carrier-protein] synthase homolog | malonyl-[acp] + acyl-[acp] -> acyl-carrier protein + 3-oxoacyl-[acp] + CO2 | mitochondria | - | - | -
Grouped fatty acid synthesis, mitochondrial | 10 NADPH + 5 malonyl-[acp] + acyl-[acp] -> 10 NADP(+) + 5 acyl-carrier protein + dodecanoyl-[acp] + 5 CO2 | mitochondria | - | - | -
Grouped fatty acid synthesis, mitochondrial | 8 NADPH + 4 malonyl-[acp] + acyl-[acp] -> 8 NADP(+) + 4 acyl-carrier protein + decanoyl-[acp] + 4 CO2 | mitochondria | - | - | -
Grouped fatty acid synthesis, mitochondrial | 11 NADPH + 6 malonyl-[acp] + acyl-[acp] -> 11 NADP(+) + 6 acyl-carrier protein + tetradecenoyl-[acp] + 6 CO2 | mitochondria | - | - | -
Grouped fatty acid synthesis, mitochondrial | 12 NADPH + 6 malonyl-[acp] + acyl-[acp] -> 12 NADP(+) + myristoyl-[acp] + 6 acyl-carrier protein + 6 CO2 | mitochondria | - | - | -
Grouped fatty acid synthesis, mitochondrial | 14 NADPH + 8 malonyl-[acp] + acyl-[acp] -> 14 NADP(+) + 8 acyl-carrier protein + alpha-linolenoyl-[acp] + 8 CO2 | mitochondria | - | - | -
Grouped fatty acid synthesis, mitochondrial | 13 NADPH + 7 malonyl-[acp] + acyl-[acp] -> 13 NADP(+) + 7 acyl-carrier protein + palmitoyl-[acp] + 7 CO2 | mitochondria | - | - | -
Grouped fatty acid synthesis, mitochondrial | 14 NADPH + 7 malonyl-[acp] + acyl-[acp] -> 14 NADP(+) + hexadecanoyl-[acp] + 7 acyl-carrier protein + 7 CO2 | mitochondria | - | - | -
Grouped fatty acid synthesis, mitochondrial | 15 NADPH + 8 malonyl-[acp] + acyl-[acp] -> 15 NADP(+) + 8 acyl-carrier protein + oleoyl-[acp] + 8 CO2 | mitochondria | - | - | -
Grouped fatty acid synthesis, mitochondrial | 16 NADPH + 8 malonyl-[acp] + acyl-[acp] -> 16 NADP(+) + 8 acyl-carrier protein + stearoyl-[acp] + 8 CO2 | mitochondria | - | - | -

Subsystem: Mitochondrial type II fatty acid synthase